papla-GEM: Phosphonate and phosphinate metabolism
Organism: Papiliotrema laurentii
2 reactions and 1 gene.

reaction | equation | compartment | EC | gene rule | PMID
r_0274: choline phosphate cytididyltransferase | choline phosphate + CTP + H+ -> CDP-choline + diphosphate | cytoplasm | 2.7.7.15 | PAPLA_01626 | -
r_0885: phosphoethanolamine cytidyltransferase | CTP + H+ + O-phosphoethanolamine -> CDP-ethanolamine + diphosphate | cytoplasm | 2.7.7.14 | PAPLA_01626 | -